Organism: Bos taurus
Type: enzyme
General function: Involved in protein dimerization activity
Specific function: This protein binds the cAMP response element (CRE) (consensus: 5'-GTGACGT[AC][AG]-3'), a sequence present in many viral and cellular promoters. Represses transcription from promoters with ATF sites. It may repress transcription by stabilizing the binding of inhibitory cofactors at the promoter (By similarity).

## Associated metabolites
Cyclic AMP

Protein: Cyclic AMP-dependent transcription factor ATF-3 (gene ATF3, UniProt Q2KII1, BMDBP01992)